Category: t13c tnf ngf
Organism: Homo sapiens
Source: HPMR, functional category of intercellular communication
Parent category: receptor

Members (2):
- TNFRSF13C, TNFRSF17